A drug

[Properties]
Formula: C15H23NS
Exact mass: 249.1551
Mol weight: 249.42

[Efficacy]
Anesthetic

[Pathways of the targets]
Neuroactive ligand-receptor interaction (hsa04080)
Glutamatergic synapse (hsa04724)

The drug described above: Tenocyclidine (INN)
KEGG drug D12702

[Classification]
Target-based classification of drugs > Ion channels > Ligand-gated ion channels > Glutamate (ionotropic), NMDA > GRIN (NMDAR)
Narcotics and psychotropics in Japan [br08308.html] > Narcotics by Cabinet Order Article 1 (163 substances)

[Cross-references]
CAS: 21500-98-1
PubChem: 497621115
